EC 3.1.1.1: carboxylesterase (BRENDA) (part 3 of 22)
Reaction: a carboxylic ester + H2O = an alcohol + a carboxylate

Miller, A.D.; Scott, D.F.; Chacko, T.L.; Maywell, D.M.; Schlager, J.J.; Lanclos, K.D. Expression and partial purification of a recombinant secretory form of human liver carboxylesterase (1999), Protein Expr. Purif., 17, 16-25.
Organisms: Homo sapiens
Protein: CES1 (P23141)
Natural substrates and products: the enzyme plays an important role in the detoxification of xenobiotic chemicals that contain organophosphate compounds
Specific activity: 7.58 µmol/min/mg
Source tissue: liver
Cloning: overexpression of human liver enzyme in a human cell line
Purification: partial

Kim, K.K.; Song, H.K.; Shin, D.H.; Hwang, K.Y.; Choe, S.; Yoo, O.J.; Suh, S.W. Crystal structure of carboxylesterase from Pseudomonas fluorescens, an alpha/beta hydrolase with broad substrate specificity: Structure of carboxylesterase from Pseudomonas fluorescens, an alpha/beta hydrolase with broad substrate specificity (1997), Structure, 15, 1571-1584.
Organisms: Pseudomonas fluorescens
Inhibitors (-): PMSF
Crystal structure: enzyme in complex with the inhibitor PMSF

Ketterman, A.J.; Jayawardena, K.G.I.; Hemingway, J. Purification and characterisation of a mosquito carboxylesterase involved in insecticide resistance (1991), Biochem. Soc. Trans., 19, 305S.
Organisms: Culex quinquefasciatus
Substrates and products: 1,2-dioctanoyl-glycerol + H2O -> octanoate + glycerol; 1,3-dioctanoyl-glycerol + H2O -> octanoate + glycerol; 1-monodecanoyl-glycerol + H2O -> decanoate + glycerol; 1-monolauroyl-glycerol + H2O -> lauric acid + glycerol; 1-monomyristoyl-glycerol + H2O -> myristic acid + glycerol; 1-monooctanoyl-glycerol + H2O -> octanoate + glycerol; 4-nitrophenyl acetate + H2O -> 4-nitrophenol + acetate; diethyl succinate + H2O -> ?; monoelaidin + H2O -> elaidic acid + glycerol
Inhibitors (-): bis(4-nitrophenyl) phosphate (0.1 mM, 98.6% inhibition); EDTA (1 mM, 10.8% inhibition); eserine; Hg2+; paraoxon (0.1 mM, 98.5% inhibition)
KM: 0.0989 mM for 4-nitrophenyl acetate; 4.65 mM for diethyl succinate
Post-translational modification: side-chain modification (glycoprotein)
Subunits: x * 67200, SDS-PAGE
Molecular weight: 67200 Da (x * 67200, SDS-PAGE)
Storage: 4°C or -20°C, very stable

Liu, P.; Wang, Y.F.; Ewis, H.E.; Abdelal, A.; Lu, C.D.; Weber, I.T. Crystallization and preliminary X-ray diffraction data for the carboxylesterase Est30 from Bacillus stearothermophilus (2003), Acta Crystallogr. Sect. D, 59, 1472-1473.
Organisms: Geobacillus stearothermophilus
Protein: enzyme Est30
Crystal structure: enzyme Est30, hanging drop vapour diffusion method, ammonium sulfate is used as a precipitant, X-ray diffraction structure determination and analysis at 2.0 A resolution
Names used: Est30

Hennebelle, I.; Terret, C.; Chatelut, E.; Bugat, R.; Canal, P.; Guichard, S. Characterization of CPT-11 converting carboxylesterase activity in colon tumor and normal tissues: comparison with p-nitro-phenylacetate converting carboxylesterase activity (2000), Anticancer Drugs, 11, 465-470.
Organisms: Homo sapiens
Natural substrates and products: 7-ethyl-10[4-(1-piperidino)-1-piperdino]carbonyloxy-camptothecin + H2O -> 7-ethyl-10-hydroxy-camptothecin + ? (i.e. CPT-11 or irinotecan, a commercial topoisomerase I inhibitor commonly used for treatment of colorectal tumors; product: i.e. SN-38)
Substrates and products: 4-nitrophenyl acetate + H2O -> 4-nitrophenol + acetate
KM: kinetics; 0.0034 mM for 7-ethyl-10[4-(1-piperidino)-1-piperdino]carbonyloxy-camptothecin (liver, pH 7.5, 37°C); 0.0038 mM for 7-ethyl-10[4-(1-piperidino)-1-piperdino]carbonyloxy-camptothecin (colon carcinoma, pH 7.5, 37°C)
Localisation: cytosol
Source tissue: colon carcinoma cell; liver
pH optimum: 7.5 (assay at)
Temperature optimum: 37 °C (assay at)
Names used: CE; CPT-CE

Kademi, A.; Ait-Abdelkader, N.; Fakhreddine, L.; Baratti, J. Purification and characterization of a thermostable esterase from the moderate thermophile Bacillus circulans (2000), Appl. Microbiol. Biotechnol., 54, 173-179.
Organisms: Niallia circulans
Protein: moderate thermophile, strain MAS2
Substrates and products: 4-nitrophenyl butyrate + H2O -> 4-nitrophenol + butyrate; 4-nitrophenyl hexanoate + H2O -> 4-nitrophenol + hexanoate; 4-nitrophenyl laurate + H2O -> 4-nitrophenol + lauric acid; 4-nitrophenyl myristate + H2O -> 4-nitrophenol + myristic acid; 4-nitrophenyl octanoate + H2O -> 4-nitrophenol + octanoate; 4-nitrophenyl palmitate + H2O -> 4-nitrophenol + palmitic acid; 4-nitrophenyl propionate + H2O -> 4-nitrophenol + propionate; maked specificity for mid-chain-length fatty acids of 3-8 C-atoms
Metals and ions: contains no metal
Inhibitors (-): diethyldicarbonate (weak inhibition); EDTA (slight inhibition); eserine (complete inhibition); HgCl2 (complete inhibition); p-hydroxymercuribenzoic acid (complete inhibition); phenylmethylsulfonyl fluoride (complete inhibition)
KM: 0.2 mM for 4-nitrophenyl octanoate (pH 8.0, 50°C); 1.5 mM for 4-nitrophenyl propionate (pH 8.0, 50°C)
kcat: 51 s-1 for 4-nitrophenyl octanoate (pH 8.0, 50°C); 144 s-1 for 4-nitrophenyl propionate (pH 8.0, 50°C)
Specific activity: 88.2 µmol/min/mg (purified enzyme)
Subunits: trimer (3 * 30000, SDS-PAGE)
Molecular weight: 30000 Da (3 * 30000, SDS-PAGE); 95000 Da (gel filtration)
pH optimum: 9-9.7 (above)
pH range: 7-11
Temperature optimum: 55 °C
Temperature range: 21-74 °C (50% of maximal activity at 30-37°C, maximal activity at 55°C, 60% activity at 74°C)
Thermal stability: 60 °C (completely stable up to); 71 °C (50% inactivation after 1 h)
Purification: 711fold, to homogeneity
Application: synthesis (usage of the enzyme as biocatalyst for biotransformations in non-aqueous media in industrial applications at high and also at moderate temperatures)

Reiter, B.; Glieder, A.; Talker, D.; Schwab, H. Cloning and characterization of EstC from Burkholderia gladioli, a novel-type esterase related to plant enzymes (2000), Appl. Microbiol. Biotechnol., 54, 778-785.
Organisms: Burkholderia gladioli
Protein: estC (Q9LAB8) (gene EstC, formerly Pseudomonas marginata)
Reaction and mechanism: a carboxylic ester + H2O = an alcohol + a carboxylate (catalytic triad near the C-terminus includes His275)
Substrates and products: 4-methylumbelliferyl butyrate + H2O -> 4-methylumbelliferol + butyrate (high activity); 7-acetoxy-3-(2-benzothiazolyl)-4-cyanocoumarin + H2O -> ? (low activity); alpha-naphthyl acetate + H2O -> alpha-naphthol + acetate; alpha-naphthyl butyrate + H2O -> alpha-naphthol + butyrate; alpha-naphthyl nonanoate + H2O -> alpha-naphthol + nonanoate (low activity); alpha-naphthyl propionate + H2O -> 1-naphthol + propionate (best substrate); alpha-naphthyl valerate + H2O -> alpha-naphthol + valerate; beta-naphthyl butyrate + H2O -> beta-naphthol + butyrate; beta-naphthyl caproate + H2O -> beta-naphthol + caproate (low activity); beta-naphthyl propionate + H2O -> 2-naphthol + propionate (best substrate); beta-naphthyl valerate + H2O -> beta-naphthol + valerate; no activity with alpha-naphthol palmitate, substrate specificity, activity with other nitrophenyl esters, naphthol-AS esters, and HPTS esters, overview; resorufine-butyrate + H2O -> ? (low activity)
Subunits: x * 32000, SDS-PAGE
Molecular weight: 32000 Da (x * 32000, SDS-PAGE)
Cloning: DNA and amino acid sequence determination and analysis, overexpression in Escherichia coli BL21(DE3)
Purification: recombinant from Escherichia coli
Names used: EstC

Redinbo, M.R.; Bencharit, S.; Potter, P.M. Human carboxylesterase 1: from drug metabolism to drug discovery (2003), Biochem. Soc. Trans., 31, 620-624.
Organisms: Homo sapiens
Natural substrates and products: cocaine + H2O -> O-benzoylecgonine + methanol; the enzyme also catalyzes the transesterification of cocaine in the presence of ethanol to the toxic metabolite cocaethylene
Source tissue: liver
Crystal structure: crystal structure of hCE1 in complex with the cocaine analogue homatropine to 2.8 A resolution, and with the heroin analogue naloxone to 2.9 A resolution
Application: medicine (since the enzyme may be useful as a treatment for cocaine overdose, and may afford protection against chemical weapons like Sarin, Soman and VX gas, hCE1 could serve as both a drug and a drug target)
Names used: carboxylesterase 1; HCE1

Converti, A.; Del Borghi, A.; Gandolfi, R.; Lodi, A.; Molinari, F.; Palazzi, E. Reactivity and stability of mycelium-bound carboxylesterase from Aspergillus oryzae (2002), Biotechnol. Bioeng., 77, 232-237.
Organisms: Aspergillus oryzae
Substrates and products: ethanol + acetate -> ethyl acetate + H2O (esterification reaction)
Source tissue: mycelium (mycelium-bound enzyme)
Thermal stability: thermostability study
Organic solvents: investigation of stability of the enzyme in organic solvents
Application: synthesis (biocatalyst for esterification reactions)

Sehgal, A.C.; Tompson, R.; Cavanagh, J.; Kelly, R.M. Structural and catalytic response to temperature and cosolvents of carboxylesterase EST1 from the extremely thermoacidophilic archaeon Sulfolobus solfataricus P1 (2002), Biotechnol. Bioeng., 80, 784-793.
Organisms: Saccharolobus solfataricus, Saccharolobus solfataricus P1
Protein: enzyme Est1 [Saccharolobus solfataricus, Saccharolobus solfataricus P1]
Activators (+): DMSO (optimal activation at 3.5% v/v with an increase in kcat of 20-30%, no dramatic changes in conformation of the enzyme at 3.5% v/v DMSO and 50-80°C, but significant changes at small DMSO concentrations) [Saccharolobus solfataricus]
Inhibitors (-): acetonitrile (inactivation) [Saccharolobus solfataricus]; Dimethyl formamide (inactivation) [Saccharolobus solfataricus]; dioxane (inactivation) [Saccharolobus solfataricus]
KM: kinetics [Saccharolobus solfataricus]
Temperature optimum: 50-80 °C [Saccharolobus solfataricus]
Organic solvents: acetonitrile (inactivation) [Saccharolobus solfataricus]; dimethyl formamide (inactivation) [Saccharolobus solfataricus]; dioxane (inactivation) [Saccharolobus solfataricus]
Application: biotechnology (the enzyme can be used as a biocatalyst at suboptimal temperatures through addition of DMSO as an activator) [Saccharolobus solfataricus]
Names used: Est1 [Saccharolobus solfataricus]

Zhang, J.; Liu, J.; Zhou, J.; Ren, Y.; Dai, X.; Xiang, H. Thermostable esterase from Thermoanaerobacter tengcongensis: high-level expression, purification and characterization (2003), Biotechnol. Lett., 25, 1463-1467.
Organisms: Caldanaerobacter subterraneus subsp. tengcongensis
Protein: gene lipA encodes a thermostable esterase
Substrates and products: 4-nitrophenyl acetate + H2O -> 4-nitrophenol + acetate; 4-nitrophenyl butyrate + H2O -> 4-nitrophenol + butyrate (4-nitrophenyl propionate and 4-nitrophenyl butyrate are the best substrates); 4-nitrophenyl dodecanoate + H2O -> 4-nitrophenol + dodecanoate; 4-nitrophenyl hexanoate + H2O -> 4-nitrophenol + hexanoate; 4-nitrophenyl laurate + H2O -> 4-nitrophenol + laurate; 4-nitrophenyl palmitate + H2O -> 4-nitrophenol + palmitate (low activity); 4-nitrophenyl propionate + H2O -> 4-nitrophenol + propionate (4-nitrophenyl propionate and 4-nitrophenyl butyrate are the best substrates)
Metals and ions: not affected by Ca2+, Mg2+, Mn2+, Li+, Na+, K+, and EDTA, enzyme is no metalloenzyme
Inhibitors (-): Cu2+ (45% reduced activity); deoxycholate (50% inhibition at 1%); no inhibition by 1% Triton X-100 and !% CHAPS, not affected by Ca2+, Mg2+, Mn2+, Li+, Na+, K+, EDTA, and PMSF; SDS (almost complete inhibition at 1%); Tween 20 (almost complete inhibition at 1%); Zn2+ (59% reduced activity)
Subunits: monomer (1 * 43000, recombinant enzyme, SDS-PAGE)
Molecular weight: 43000 Da (recombinant enzyme, gel filtration)
pH optimum: 9
pH range: 8-10
Temperature optimum: 70 °C; 75 °C (optimal growth temperature in vivo)
Thermal stability: 50 °C (10 h, remaining activity more than 80%); 70 °C (1.5 h, 50% remaining activity)
Cloning: overexpression in Escherichia coli BL21(DE3)
Purification: recombinant from Escherichia coli, to homogeneity

Humerickhouse, R.; Lohrbach, K.; Li, L.; Bosron, W.F.; Dolan, M.E. Characterization of CPT-11 hydrolysis by human liver carboxylesterase isoforms hCE-1 and hCE-2 (2000), Cancer Res., 60, 1189-1192.
Organisms: Homo sapiens
Protein: isozymes CE-1 and CE-2
Natural substrates and products: 7-ethyl-10[4-(1-piperidino)-1-piperdino]carbonyloxy-camptothecin + H2O -> 7-ethyl-10-hydroxy-camptothecin + ? (isozyme CE-2 is responsible for activation of the prodrug; product: i.e. SN-38)
Substrates and products: 4-methylumbelliferyl acetate + H2O -> 4-methylumbelliferol + acetate; 7-ethyl-10[4-(1-piperidino)-1-piperdino]carbonyloxy-camptothecin + H2O -> 7-ethyl-10-hydroxy-camptothecin + ? (activation of the prodrug, i.e. CPT-11 or irinotecan, a commercial topoisomerase I inhibitor commonly used for treatment of colorectal tumors; product: i.e. SN-38)
KM: 0.00034 mM for 7-ethyl-10[4-(1-piperidino)-1-piperdino]carbonyloxy-camptothecin (isozyme CE-2); 0.0043 mM for 7-ethyl-10[4-(1-piperidino)-1-piperdino]carbonyloxy-camptothecin (isozyme CE-1)
Specific activity: isozyme CE-2 shows 5fold higher activity with substrate 7-ethyl-10[4-(1-piperidino)-1-piperdino]carbonyloxy-camptothecin than isozyme CE-1; 40-140 µmol/min/mg (isozyme CE-2); 610 µmol/min/mg (isozyme CE-1)
Localisation: cytosol
Source tissue: liver (isozymes CE-1 and CE-2)
Purification: isozymes CE-1 and CE-2
Names used: CE

Lange, S.; Musidlowska, A.; Schmidt-Dannert, C.; Schmitt, J.; Bornscheuer, U.T. Cloning, functional expression, and characterization of recombinant pig liver esterase (2001), ChemBioChem, 2, 576-582.
Organisms: Sus scrofa, Sus scrofa PLE
Protein: PLE [Sus scrofa, Sus scrofa PLE]
Reaction and mechanism: a carboxylic ester + H2O = an alcohol + a carboxylate (active site residues are Ser203, His448, and Asp97) [Sus scrofa]
Substrates and products: 4-nitrophenyl acetate + H2O -> 4-nitrophenol + acetate [Sus scrofa, Sus scrofa PLE]; proline-beta-naphthylamide + H2O -> ? [Sus scrofa, Sus scrofa PLE]
Specific activity: 600 µmol/min/mg (recombinant enzyme) [Sus scrofa]
Source tissue: liver [Sus scrofa]
Subunits: trimer (3 * 61000-62000, SDS-PAGE) [Sus scrofa]
pH optimum: 8 [Sus scrofa]
Temperature optimum: 60 °C [Sus scrofa]
Cloning: functional heterologous expression of the enzyme in Pichia pastoris was only possible after elimination of the C-terminal endoplasmic reticulum retention signal sequence His-Ala-Glu-Leu, the recombinant enzyme is secreted into the medium [Sus scrofa]
Names used: pig liver esterase [Sus scrofa]; PLE [Sus scrofa]

Henke, E.; Bornscheuer, U.T.; Schmid, R.D.; Pleiss, J. A molecular mechanism of enantiorecognition of tertiary alcohols by carboxylesterases (2003), ChemBioChem, 4, 485-493.
Organisms: Bacillus subtilis, Sus scrofa
Protein: recombinant enzyme, 4-nitrophenyl esterase, enzyme contains the GGGX sequence motif [Bacillus subtilis]; enzyme contains the GGGX sequence motif [Sus scrofa]
Reaction and mechanism: a carboxylic ester + H2O = an alcohol + a carboxylate (reaction and substrate binding mechanism, structure distinct binding pockets of the wild-type and mutant enzymes, Gly105 plays an important role) [Bacillus subtilis]
Substrates and products: 2-phenyl-3-butyn-2-yl acetate + H2O -> 2-phenyl-3-butyn-2-ol + acetate (model substrate for study of enantioselectivity in the enzyme reaction, low enantioselectivity, overview) [Sus scrofa]; 2-phenyl-3-butyn-2-yl acetate + H2O -> 2-phenyl-3-butyn-2-ol + acetate (model substrate for study of enantioselectivity in the enzyme reaction, overview) [Bacillus subtilis]; 3-methyl-1-pentyn-3-yl acetate + H2O -> 3-methyl-1-pentyn-3-ol + acetate (model substrate for study of enantioselectivity in the enzyme reaction, low enantioselectivity, overview) [Sus scrofa]; 3-methyl-1-pentyn-3-yl acetate + H2O -> 3-methyl-1-pentyn-3-ol + acetate (model substrate for study of enantioselectivity in the enzyme reaction, no enantioselectivity by the wild-type enzyme, overview) [Bacillus subtilis]; linalyl acetate + H2O -> linalool + acetate (model substrate for study of enantioselectivity in the enzyme reaction, low enantioselectivity, overview) [Sus scrofa]; linalyl acetate + H2O -> linalool + acetate (model substrate for study of enantioselectivity in the enzyme reaction, overview) [Bacillus subtilis]
Source tissue: liver [Sus scrofa]
Variants: A400I (activity with 4-nitrophenol is similar to the wild-type enzyme, similar enantioselectivity in the conversion of the model substrates compared to the wild-type) [Bacillus subtilis]; A400I/G105A (inactive mutant) [Bacillus subtilis]; G105A (90% reduced activity with 4-nitrophenol compared to the wild-type enzyme, 6fold increased enantioselectivity in the conversion of the model substrate 2-phenyl-3-butyn-2-yl acetate compared to the wild-type, inversion of enantiopreference towards linalyl acetate, slight enantioselectivity towarsd 3-methyl-1-pentyn-3-yl-acetate) [Bacillus subtilis]
pH optimum: 7.5 (assay at) [Bacillus subtilis, Sus scrofa]
Temperature optimum: 40 °C (assay at) [Bacillus subtilis, Sus scrofa]
Application: biotechnology (rational protein engineering for direct evolution of suitable enantioselective biocatalysts for synthesis of chiral substances) [Bacillus subtilis, Sus scrofa]
Names used: 4-nitrophenyl esterase [Bacillus subtilis]; pig liver esterase [Sus scrofa]; PLE [Sus scrofa]

Prim, N.; Pastor, F.I.; Diaz, P. Cloning and characterization of a bacterial cell-bound type B carboxylesterase from Bacillus sp. BP-7 (2001), Curr. Microbiol., 42, 237-240.
Organisms: Bacillus sp. (in: Bacteria), Bacillus sp. (in: Bacteria) BP-7
Protein: type B enzyme [Bacillus sp. (in: Bacteria), Bacillus sp. (in: Bacteria) BP-7]
Substrates and products: enzyme shows preference for short chain fatty acid substrates [Bacillus sp. (in: Bacteria), Bacillus sp. (in: Bacteria) BP-7]
Localisation: cell-bound enzyme [Bacillus sp. (in: Bacteria)]
Molecular weight: 53000 Da [Bacillus sp. (in: Bacteria)]
pH optimum: 7.5 [Bacillus sp. (in: Bacteria)]
Temperature optimum: 45 °C [Bacillus sp. (in: Bacteria)]
pI: 5.1 [Bacillus sp. (in: Bacteria)]
Thermal stability: 4-45 °C [Bacillus sp. (in: Bacteria)]
Cloning: genetic analysis [Bacillus sp. (in: Bacteria)]

Kim, H.E.; Park, K.R. Purification and characterization of an esterase from Acinetobacter lwoffii I6C-1 (2002), Curr. Microbiol., 44, 401-405.
Organisms: Acinetobacter lwoffii, Acinetobacter lwoffii I6C-1
Protein: enzyme EstA [Acinetobacter lwoffii, Acinetobacter lwoffii I6C-1]
Substrates and products: 4-nitrophenyl butyrate + H2O -> 4-nitrophenol + butyrate [Acinetobacter lwoffii, Acinetobacter lwoffii I6C-1]
Inhibitors (-): Ca2+ [Acinetobacter lwoffii]; Co2+ [Acinetobacter lwoffii]; Cu2+ [Acinetobacter lwoffii]; diisopropyl fluorophosphate [Acinetobacter lwoffii]; EDTA [Acinetobacter lwoffii]; Fe2+ [Acinetobacter lwoffii]; Hg2+ [Acinetobacter lwoffii]; Mg2+ [Acinetobacter lwoffii]; Mn2+ [Acinetobacter lwoffii]; PMSF [Acinetobacter lwoffii]; Zn2+ [Acinetobacter lwoffii]
KM: 0.011 mM for 4-nitrophenyl butyrate (pH 8.0, 37°C) [Acinetobacter lwoffii]
Specific activity: 1440 µmol/min/mg (purified enzyme) [Acinetobacter lwoffii]
Localisation: cytosol [Acinetobacter lwoffii]
Subunits: monomer (1 * 45000, SDS-PAGE) [Acinetobacter lwoffii]
Molecular weight: 45000 Da (approximately, gel filtration) [Acinetobacter lwoffii]
pH optimum: 8 [Acinetobacter lwoffii]
pH range: 7-9.5 (50% of maximal activity at pH 7.0 and pH 9.5) [Acinetobacter lwoffii]
Temperature optimum: 37 °C [Acinetobacter lwoffii]
Temperature range: 20-48 °C (about 50% of maximal activity at 20°C and 48°C) [Acinetobacter lwoffii]
Thermal stability: 50 °C (at least 1 h, stable) [Acinetobacter lwoffii]; 60 °C (50 min, 50% remaining activity) [Acinetobacter lwoffii]; 70 °C (40 min, 50% remaining activity) [Acinetobacter lwoffii]
Purification: 24.2fold [Acinetobacter lwoffii]
Names used: EstA [Acinetobacter lwoffii]

Sanghani, S.P.; Davis, W.I.; Dumaual, N.G.; Mahrenholz, A.; Bosron, W.F. Identification of microsomal rat liver carboxylesterases and their activity with retinyl palmitate (2002), Eur. J. Biochem., 269, 4387-4398.
Organisms: Rattus norvegicus
Protein: Ces2e (O35535), Ces2c (O70631), Ces1d (P16303), Ces1e (Q63108), Ces1f (Q64573), Ces2a (Q8K3R0) (Ces2e (O35535): male Sprague-Dawley rat, isoenzyme termed D50580 or CE21p, belonging to the nonspecific carboxylesterase family; Ces2c (O70631): male Sprague-Dawley rat, isoenzyme termed AB010635, belonging to the nonspecific carboxylesterase CES2 family; Ces1d (P16303): male Sprague-Dawley rat, isoenzyme ES10, belonging to the nonspecific carboxylesterase family; Ces1e (Q63108): male Sprague-Dawley rat, isoenzyme ES3, belonging to the nonspecific carboxylesterase family; Ces1f (Q64573): male Sprague-Dawley rat, isoenzyme ES4, belonging to the nonspecific carboxylesterase family; Ces2a (Q8K3R0): male Sprague-Dawley rat, isoenzyme termed AY034877, belonging to the nonspecific carboxylesterase CES2 family)
Reaction and mechanism: a carboxylic ester + H2O = an alcohol + a carboxylate (a catalytic triad is formed by residues Ser221, Glu353, and His466); a carboxylic ester + H2O = an alcohol + a carboxylate (a catalytic triad is formed by residues Ser224, Glu341, and His452); a carboxylic ester + H2O = an alcohol + a carboxylate (a catalytic triad is formed by residues Ser227, Glu344, and His456); a carboxylic ester + H2O = an alcohol + a carboxylate (a catalytic triad is formed by residues Ser230, Glu347, and His459)
Natural substrates and products: phylogenetic tree for rat liver carboxylesterases
Substrates and products: 4-methylumbelliferyl acetate + H2O -> 4-methylumbelliferone + acetate; retinyl palmitate + H2O -> retinol + palmitate
KM: 0.00089 mM for retinyl palmitate (isozyme ES3, pH 8.0, 37°C); 0.0012 mM for retinyl palmitate (isozyme ES10, pH 8.0, 37°C); 0.0014 mM for retinyl palmitate (isozyme ES4, pH 8.0, 37°C)
kcat: 0.00083 s-1 for retinyl palmitate (isozyme AB010635, pH 8.0, 37°C); 0.0028-0.0045 s-1 for retinyl palmitate (isozyme D50580, pH 8.0, 37°C); 0.0032 s-1 for retinyl palmitate (isozyme ES3, pH 8.0, 37°C); 0.004 s-1 for retinyl palmitate (isozyme ES10, pH 8.0, 37°C); 0.0075 s-1 for retinyl palmitate (isozyme ES4, pH 8.0, 37°C)
Specific activity: 16.7 µmol/min/mg (purified isozyme ES4, substrate 4-methylumbelliferyl acetate); 29.7 µmol/min/mg (purified isozyme D50580, substrate 4-methylumbelliferyl acetate); 30.1 µmol/min/mg (purified isozyme ES3, substrate 4-methylumbelliferyl acetate); 41.9 µmol/min/mg (purified isozyme ES10, substrate 4-methylumbelliferyl acetate)
Localisation: microsome
Source tissue: kidney; liver; lung; no isozyme expression in brain, thymus, heart, and spleen; skin; small intestine; stomach; testis
Post-translational modification: glycoprotein (N-glycosylated residue is Asn275); glycoprotein (N-glycosylated residue is Asn79); glycoprotein (N-glycosylated residues are Asn261, Asn272, and Asn550); glycoprotein (N-glycosylated residues are Asn79 and Asn489); glycoprotein (N-glycosylated residues are Asn79, Asn107, and Asn489); no glycoprotein
pH optimum: 7.3 (assay at, substrate 4-methylumbelliferyl acetate); 8 (assay at, substrate retinyl palmitate)
Temperature optimum: 37 °C (assay at)
pI: 4.8 (isozyme AB010635, isoelectric focusing); 5.3 (isozyme D50580, isoelectric focusing); 5.7 (isozyme ES3, isoelectric focusing); 6 (isozyme AY034877, isoelectric focusing); 6.1 (isozyme ES10, isoelectric focusing); 6.7 (isozyme ES4, isoelectric focusing)
Cloning: DNA sequence determination and analysis
Purification: isozyme AB010635 from liver microsomes; isozyme AY034877 from liver microsomes; isozyme D50580 from liver microsomes; isozyme ES10 from liver microsomes; isozyme ES3 from liver microsomes; isozyme ES4 from liver microsomes
Names used: CE21p; CES2; ES10; ES3; ES4

Honda, K.; Kataoka, M.; Ono, H.; Sakamoto, K.; Kita, S.; Shimizu, S. Purification and characterization of a novel esterase promising for the production of useful compounds from Microbacterium sp. 7-1W (2002), FEMS Microbiol. Lett., 206, 221-227.
Organisms: Microbacterium sp., Microbacterium sp. 7-1W
Protein: AKU 163 [Microbacterium sp., Microbacterium sp. 7-1W]
Substrates and products: benzyl (trans-4-[[4-(aminomethyl)cyclohexyl]carbonyl]oxybenzen-propionate) + H2O -> benzol + trans-4-[[4-(aminomethyl)cyclohexyl]carbonyl]oxybenzen-propionate (i.e. benzyl cetraxate) [Microbacterium sp.]; ethyl (trans-4-[[4-(aminomethyl)cyclohexyl]carbonyl]oxybenzen-propionate) + H2O -> ethanol + trans-4-[[4-(aminomethyl)cyclohexyl]carbonyl]oxybenzen-propionate (i.e. ethyl cetraxate) [Microbacterium sp., Microbacterium sp. 7-1W]; ethyl acetate + H2O -> ethanol + acetate [Microbacterium sp., Microbacterium sp. 7-1W]; ethyl butyrate + H2O -> ethanol + butanoate [Microbacterium sp.]; ethyl caproate + H2O -> ethanol + caproate [Microbacterium sp.]; ethyl cetraxate + H2O -> ethanol + cetraxate [Microbacterium sp.]; ethyl D-pantothenate + H2O -> ethanol + D-pantothenate [Microbacterium sp.]; ethyl L-pantothenate + H2O -> ethanol + L-pantothenate [Microbacterium sp.]; ethyl valerate + H2O -> ethanol + valerate [Microbacterium sp.]; isopropyl (trans-4-[[4-(aminomethyl)cyclohexyl]carbonyl]oxybenzen-propionate) + H2O -> isopropanol + trans-4-[[4-(aminomethyl)cyclohexyl]carbonyl]oxybenzen-propionate (i.e. propyl cetraxate) [Microbacterium sp., Microbacterium sp. 7-1W]; isopropyl cetraxate + H2O -> isopropanol + cetraxate [Microbacterium sp.]; methyl (trans-4-[[4-(aminomethyl)cyclohexyl]carbonyl]oxybenzen-propionate) + H2O -> methanol + trans-4-[[4-(aminomethyl)cyclohexyl]carbonyl]oxybenzen-propionate (i.e. methyl cetraxate) [Microbacterium sp., Microbacterium sp. 7-1W]; methyl 3-(4-hydroxyphenyl)propionate + H2O -> methanol + 3-(4-hydroxyphenyl)propionate [Microbacterium sp.]; methyl cetraxate + H2O -> methanol + cetraxate [Microbacterium sp.]; methyl D-pantothenate + H2O -> methanol + D-pantothenate [Microbacterium sp.]; methyl L-pantothenate + H2O -> methanol + L-pantothenate [Microbacterium sp.]; very low activity with methyl or ethyl esters of amino acids [Microbacterium sp., Microbacterium sp. 7-1W]; n-propyl D-pantothenate + H2O -> n-propanol + D-pantothenate [Microbacterium sp.]; n-propyl L-pantothenate + H2O -> n-propanol + L-pantothenate (best substrate) [Microbacterium sp.]
Inhibitors (-): 8-hydroxyquinoline [Microbacterium sp.]; diisopropyl phosphofluoridate [Microbacterium sp.]; HgCl2 (slight inhibition) [Microbacterium sp.]; no inhibition by NaCl, KCl, MgCl2, MnCl2, CoCl2, NiCl2 [Microbacterium sp.]; N-ethylmaleimide (slight inhibition) [Microbacterium sp.]; PMSF [Microbacterium sp.]; Sodium cyanide (poor inhibition) [Microbacterium sp.]; ZnCl2 (slight inhibition) [Microbacterium sp.]
KM: 0.12 mM for ethyl cetraxate (pH 7.4, 30°C) [Microbacterium sp.]; 0.17 mM for isopropyl cetraxate (pH 7.4, 30°C) [Microbacterium sp.]; 0.38 mM for methyl cetraxate (pH 7.4, 30°C) [Microbacterium sp.]; 2.49 mM for methyl 3-(4-hydroxyphenyl)propionate (pH 7.4, 30°C) [Microbacterium sp.]; 10 mM for n-propyl D-pantothenate (pH 7.4, 30°C) [Microbacterium sp.]; 12.1 mM for n-propyl L-pantothenate (pH 7.4, 30°C) [Microbacterium sp.]; 16.7 mM for ethyl D-pantothenate (pH 7.4, 30°C) [Microbacterium sp.]; 18.3 mM for ethyl L-pantothenate (pH 7.4, 30°C) [Microbacterium sp.]; 29.4 mM for methyl D-pantothenate (pH 7.4, 30°C) [Microbacterium sp.]; 105 mM for methyl L-pantothenate (pH 7.4, 30°C) [Microbacterium sp.]
Specific activity: 26 µmol/min/mg (purified enzyme) [Microbacterium sp.]
Localisation: membrane [Microbacterium sp.]
Subunits: oligomer (n * 62000, SDS-PAGE) [Microbacterium sp.]
Molecular weight: 62000 Da (n * 62000, SDS-PAGE) [Microbacterium sp.]; 600000 Da (gel filtration) [Microbacterium sp.]
pH optimum: 7 (about) [Microbacterium sp.]
Temperature optimum: 30 °C (with substrate methyl cetraxate) [Microbacterium sp.]
pI: 4 (isoelectric focusing) [Microbacterium sp.]
Thermal stability: 35 °C (below, 30 min stable, pH 7.0) [Microbacterium sp.]; 40 °C (30 min, pH 7.0, 13% remaining activity) [Microbacterium sp.]; 45 °C (30 min, pH 7.0, 9% remaining activity) [Microbacterium sp.]
Purification: solubilization with Brij58, 13.8fold to apparent homogeneity [Microbacterium sp.]
Application: synthesis (enzyme is useful for deprotection of the compounds in the production of cetraxate and D-panothenate) [Microbacterium sp.]

Uchida, H.; Kurakata, Y.; Sawamura, H.; Inamura, N.; Kotani, T.; Uwajima, T. Purification and properties of an esterase from Aspergillus nomius HS-1 degrading ethylene glycol dibenzoate (2003), FEMS Microbiol. Lett., 223, 123-127.
Organisms: Aspergillus nomiae, Aspergillus nomiae HS-1
Substrates and products: 4-nitrophenyl acetate + H2O -> 4-nitrophenol + acetate [Aspergillus nomiae, Aspergillus nomiae HS-1]; 4-nitrophenyl butyrate + H2O -> 4-nitrophenol + butyrate [Aspergillus nomiae, Aspergillus nomiae HS-1]; 4-nitrophenyl caproate + H2O -> 4-nitrophenol + caproate [Aspergillus nomiae]; 4-nitrophenyl propionate + H2O -> 4-nitrophenol + propionate [Aspergillus nomiae, Aspergillus nomiae HS-1]; 4-nitrophenyl valerate + H2O -> 4-nitrophenol + valerate [Aspergillus nomiae]; ethyl 3-hydroxybenzoate + H2O -> ethanol + 3-hydroxybenzoate [Aspergillus nomiae]; ethyl 3-methoxybenzoate + H2O -> ethanol + 3-methoxybenzoate [Aspergillus nomiae]; ethyl 4-hydroxybenzoate + H2O -> ethanol + 4-hydroxybenzoate [Aspergillus nomiae]; ethyl 4-methoxybenzoate + H2O -> ethanol + 4-methoxybenzoate [Aspergillus nomiae]; ethyl benzoate + H2O -> ethanol + benzoate [Aspergillus nomiae]; ethylene glycol dibenzoate + H2O -> ? [Aspergillus nomiae, Aspergillus nomiae HS-1]; dramatic decline in activity with substrates of chain length above C6, no activity with ethyl esters of 2-hydroxy- and 2-methoxybenzoates, phenyl acetate, ferulate, and diethyl esters of terephthalate and phthalate [Aspergillus nomiae, Aspergillus nomiae HS-1]; n-butyl benzoate + H2O -> n-butanol + benzoate [Aspergillus nomiae]
Metals and ions: not affected by EDTA, Ca2+, Mg2+, Co2+, Fe3+, Zn2+ [Aspergillus nomiae]
Inhibitors (-): not affected by EDTA, Ca2+, Mg2+, Co2+, Fe3+, Zn2+ [Aspergillus nomiae]; PMSF (complete inhibition) [Aspergillus nomiae]
KM: kinetics [Aspergillus nomiae]; 0.034 mM for 4-nitrophenyl valerate (pH 7.0, 37°C) [Aspergillus nomiae]; 0.06 mM for 4-nitrophenyl butyrate (pH 7.0, 37°C) [Aspergillus nomiae]; 0.075 mM for n-butyl benzoate (pH 7.0, 37°C) [Aspergillus nomiae]; 0.11 mM for ethyl benzoate (pH 7.0, 37°C) [Aspergillus nomiae]; 0.33 mM for 4-nitrophenyl caproate (pH 7.0, 37°C) [Aspergillus nomiae]; 0.35 mM for 4-nitrophenyl propionate (pH 7.0, 37°C) [Aspergillus nomiae]; 0.39 mM for ethyl 4-hydroxybenzoate (pH 7.0, 37°C) [Aspergillus nomiae]; 0.66 mM for ethylene glycol dibenzoate (pH 7.0, 37°C) [Aspergillus nomiae]; 1.2 mM for ethyl 3-hydroxybenzoate (pH 7.0, 37°C) [Aspergillus nomiae]; 1.3 mM for 4-nitrophenyl acetate (pH 7.0, 37°C) [Aspergillus nomiae]; 2.3 mM for ethyl 3-methoxybenzoate (pH 7.0, 37°C) [Aspergillus nomiae]
Specific activity: 135 µmol/min/mg (purified enzyme, substrate ethyl benzoate) [Aspergillus nomiae]
Localisation: extracellular (secretion to the medium) [Aspergillus nomiae]
Subunits: monomer (1 * 60000, SDS-PAGE) [Aspergillus nomiae]
Molecular weight: 60000 Da (gel filtration) [Aspergillus nomiae]
pH optimum: 6.5-7 [Aspergillus nomiae]
pH range: 4-9 (80% activity at pH 4.0 and pH 9.0) [Aspergillus nomiae]
Temperature optimum: 50 °C [Aspergillus nomiae]
pI: 4.8 (isoelectric focusing) [Aspergillus nomiae]
Thermal stability: 40 °C (15 min, pH 7.0, loss of 5% activity) [Aspergillus nomiae]; 50 °C (15 min, pH 7.0, loss of 55% activity) [Aspergillus nomiae]
Purification: from culture medium to homogeneity, 28fold [Aspergillus nomiae]
Application: biotechnology (enzyme is an important biocatalyst for the preparation of a wide range of selectively protected and enantiomerically pure compounds) [Aspergillus nomiae]
Names used: carboxyl esterase [Aspergillus nomiae]